Compound: 3-Chloro-2-methylmaleylacetate
KEGG compound C18310

[Properties]
  Formula: C7H7ClO5
  Exact mass: 205.9982
  Mol weight: 206.58

[Reactions]
  3-Chloro-2-methyldienelactone + H2O <=> 3-Chloro-2-methylmaleylacetate (R09220, EC 3.1.1.45)

[Pathways]
  Toluene degradation (map00623)
  Microbial metabolism in diverse environments (map01120)

[Cross-references]
  PubChem: 103061492
  ChEBI: 81661
